Type: protein
Organism: Homo sapiens

Curated causal relations that act on it:
1. IGF1 (Insulin-like growth factor 1) up-regulates [this protein] (indirect).
  Evidence (PMID 10448861; Mus musculus, C2C12 cell, satellite cell, muscle, skeletal muscle, myotube): Treatment with igf-1 or insulin and dexamethasone mobilizes intracellular calcium, activates the ca2+/calmodulin-dependent phosphatase calcineurin, and induces the nuclear translocation of the transcription factor nf-atc1.
2. CALM1 (Calmodulin-1) up-regulates [this protein] by binding.
  Evidence (PMID 11796223; Homo sapiens): Calcium-bound calmodulin associates with calcineurin (cn), releasing the phosphatase from the repressive effects on an autoinhibitory domain.
3. CALM2 (Calmodulin-2) up-regulates [this protein] by binding.
  Evidence (PMID 11796223; Homo sapiens): Calcium-bound calmodulin associates with calcineurin (cn), releasing the phosphatase from the repressive effects on an autoinhibitory domain.
4. CALM3 (Calmodulin-3) up-regulates [this protein] by binding.
  Evidence (PMID 11796223; Homo sapiens): Calcium-bound calmodulin associates with calcineurin (cn), releasing the phosphatase from the repressive effects on an autoinhibitory domain.
5. AKAP5 (A-kinase anchor protein 5) up-regulates the activity of [this protein] by relocalization.
  Evidence (PMID 20694001; Rattus norvegicus, E-18 rat primary hippocampal neuron): Using a viral-mediated molecular replacement strategy in rat hippocampal slices, we found that AKAP is required for NMDA receptor-dependent long-term depression solely because of its interaction with calcineurin
6. cyclosporin A (chemical) down-regulates [this protein] by chemical inhibition.
  Evidence (PMID 15276472; Homo sapiens): Calcineurin catalytic activity is inhibited by the immunosuppressive drugs cyclosporine and fk506 through complexes with immunophilin proteins.
7. tacrolimus (anhydrous) (chemical) down-regulates [this protein] by chemical inhibition.
  Evidence (PMID 15276472; Homo sapiens): Calcineurin catalytic activity is inhibited by the immunosuppressive drugs cyclosporine and fk506 through complexes with immunophilin proteins.

Regulated entity: PPP3CC
Identifier: P48454
Protein name: Serine/threonine-protein phosphatase 2B catalytic subunit gamma isoform